ribostamycin biosynthesis (MetaCyc pathway; reactions matched in BKMS-react)

- paromamine 6'-oxidase (EC 1.1.3.43): paromamine + O2 = 6'-dehydroparomamine + H2O2
   note: natural substrates
   ids: KEGG R08896; MetaCyc RXN-13165; BRENDA BR50143
- neamine transaminase (EC 2.6.1.93): neamine + 2-oxoglutarate = 6'-dehydroparomamine + L-glutamate
   note: natural substrates
   ids: KEGG R08897; MetaCyc RXN-13146; BRENDA BR50192
- neamine phosphoribosyltransferase (EC 2.4.2.49): neamine + 5-phospho-alpha-D-ribose 1-diphosphate = 5''-phosphoribostamycin + diphosphate
   note: natural substrates
   ids: KEGG R08898; MetaCyc RXN-13203; BRENDA BR50426
- 5''-phosphoribostamycin phosphatase (EC 3.1.3.88): 5''-phosphoribostamycin + H2O = ribostamycin + phosphate
   note: natural substrates
   ids: KEGG R08899; MetaCyc RXN-13204; BRENDA BR50198
Gene names in square brackets are Swiss-Prot proteins with that EC number.